Possible Homo sapiens genes, matched automatically to the figure's text: BCL2, BCL2L1, BAX, BID, CYCS, APAF1, BAD, ATM, AKT1, TP53

Caption: Reformatted modeling of the BioCarta ‘apoptotic signaling in response to DNA damage’ pathway. Note that + and−next to the gene circles indicate the active and inactive forms, respectively. Small red ovals indicate translocation, and the new location of protein is provided next to the oval (yellow box, biological processes; blue circle, gene or protein; gray circle, pseudo node; red circle, complex node).
Paper: hiPathDB: a human-integrated pathway database with facile visualization. Namhee Yu, et al. Nucleic Acids Res. 2012 Jan;40(Database issue):D797-D802. PMC3245021, F3
Pathway figure: Reformatted modeling of the BioCarta ‘apoptotic signaling in response to DNA damage’ pathway
